littorine mutase
EC 1.14.14.195
Class: Oxidoreductases > Acting on paired donors, with incorporation or reduction of molecular oxygen > With reduced flavin or flavoprotein as one donor, and incorporation of one atom of oxygen into the other donor
Systematic name: littorine,[reduced NADPH---hemoprotein reductase]:oxygen oxidoreductase (hyoscyamine aldehyde forming)
Also called: CYP80F1

Reaction:
* littorine + [reduced NADPH---hemoprotein reductase] + O2 = hyoscyamine aldehyde + [oxidized NADPH---hemoprotein reductase] + 2 H2O (overall reaction)
* (1a) littorine + [reduced NADPH---hemoprotein reductase] + O2 + 3-hydroxylittorine + [oxidized NADPH---hemoprotein reductase] + H2O
* (1b) 3-hydroxylittorine = hyoscamine aldehyde + H2O (spontaneous)

Reactions in KEGG:
* Littorine + [Reduced NADPH---hemoprotein reductase] + Oxygen <=> Hyoscyamine aldehyde + [Oxidized NADPH---hemoprotein reductase] + 2 H2O (R12954)
* Littorine + [Reduced NADPH---hemoprotein reductase] + Oxygen <=> 3-Hydroxylittorine + [Oxidized NADPH---hemoprotein reductase] + H2O (R13503)
* 3-Hydroxylittorine <=> Hyoscyamine aldehyde + H2O (R13504)

Substrates:
* littorine; [reduced NADPH---hemoprotein reductase]; O2; 3-hydroxylittorine

Products:
* hyoscyamine aldehyde; [oxidized NADPH---hemoprotein reductase]; H2O; hyoscamine aldehyde

Pathways:
* Tropane, piperidine and pyridine alkaloid biosynthesis (map00960)
* Metabolic pathways (map01100)
* Biosynthesis of secondary metabolites (map01110)

Comment:
* Isolated from the plants Hyoscyamus niger (black henbane) and Anisodus acutangulus. Involved in the biosynthesis of the alkaloids hyoscyamine (atropine) and scopalamine. The reaction involves hydroxylation of littorine, giving a 1,2-diol that undergoes a spontaneous dehydration accompanied by pinacol rearrangement.

Orthologs:
* littorine mutase (CYP80F1, K25584)

History:
* EC 1.14.14.195 created 2025

References:
* Li R et al. Functional genomic analysis of alkaloid biosynthesis in Hyoscyamus niger reveals a cytochrome P450 involved in littorine rearrangement. Chem Biol 13:513-20 (2006) PMID:16720272
* Sandala GM et al. The carbon-skeleton rearrangement in tropane alkaloid biosynthesis. J Am Chem Soc 130:10684-90 (2008) PMID:18627156
* Nasomjai P et al. Mechanistic insights into the cytochrome P450-mediated oxidation and rearrangement of littorine in tropane alkaloid biosynthesis. Chembiochem 10:2382-93 (2009) PMID:19693762
* Cui L et al. Transcriptome exploration for further understanding of the tropane alkaloids biosynthesis in Anisodus acutangulus. Mol Genet Genomics 290:1367-77 (2015) PMID:25876163
